Families of one transporter superfamily:

1.C.39 - The Membrane Attack Complex/Perforin (MACPF) Family8.A.131 - The Transmembrane Protease Serine 3 (TMPRSS3) Family

Name of this entry: MACPF/TMPRSS/SelP-R Superfamily (Transporter Classification Database).